EOLA1 (chromosome X open reading frame 40A)
Signalling relations curated in SPIKE. Organism: Homo sapiens.

Interacts with: MT2A (Y2H) [PMID 17145710]; CES1 (Y2H) [PMID 15541360]